# Lac Operon Inactivation 1 (PW000957)

Organism: Escherichia coli K-12 MG1655
Source: ECMDB

## Proteins
Lactose permease (lacY, b0343, P02920)

## Metabolites
D-Glucose; alpha-Lactose